Cholesterol biosynthesis in Homo sapiens (Human)

Class: Steroid biosynthesis

Member: Delta(24)-sterol reductase, gene DHCR24, UniProt Q15392, EC 1.3.1.72
  desmosterol + NADPH + H(+) => cholesterol + NADP(+) [RHEA:36391] PMID:11519011, PMID:21671375, PMID:25637936
  lanosterol + NADPH + H(+) => 24,25-dihydrolanosterol + NADP(+) [RHEA:33919] PMID:22178193
  zymosterol + NADPH + H(+) => 5alpha-cholest-8-en-3beta-ol + NADP(+) [RHEA:36399]
  Cofactors: FAD
  Location: Endoplasmic reticulum membrane; Single-pass membrane protein. Golgi apparatus membrane; Single-pass membrane protein
  Function: Catalyzes the reduction of the delta-24 double bond of sterol intermediates during cholesterol biosynthesis (PubMed:11519011, PubMed:21671375, PubMed:22178193, PubMed:25637936). In addition to its cholesterol-synthesizing activity, can protect cells from oxidative stress by reducing caspase 3 activity during apoptosis induced by oxidative stress (PubMed:11007892, PubMed:22010141). Also protects against amyloid-beta peptide-induced apoptosis (PubMed:11007892).
  Evidence for the pathway: experimental (PMID:11519011, PMID:21671375)
Member: 7-dehydrocholesterol reductase, gene DHCR7, UniProt Q9UBM7, EC 1.3.1.21
  7-dehydrocholesterol + NADPH + H(+) => cholesterol + NADP(+) [RHEA:23984] PMID:25637936, PMID:38297129, PMID:38297130, PMID:9465114, PMID:9634533
  7-dehydrodesmosterol + NADPH + H(+) => desmosterol + NADP(+) [RHEA:46740]
  Regulation: 7-DHC reductase and cholesterol-5,6-epoxide hydrolase (ChEH) activities are inhibited by tamoxifen and the selective AEBS ligand (4-benzyl-phenoxy)-ethyl-N-pyrrolidine (PBPE) (PubMed:15175332, PubMed:20615952). ChEH activity is inhibited by oleic acid (PubMed:20615952).
  Location: Endoplasmic reticulum membrane; Multi-pass membrane protein
  Function: Oxidoreductase that catalyzes the last step of the cholesterol synthesis pathway, which transforms cholesta-5,7-dien-3beta-ol (7-dehydrocholesterol,7-DHC) into cholesterol by reducing the C7-C8 double bond of its sterol core (PubMed:25637936, PubMed:38297129, PubMed:38297130, PubMed:9465114, PubMed:9634533). Can also metabolize cholesta-5,7,24-trien-3beta-ol (7-dehydrodemosterol, 7-DHD) to desmosterol, which is then metabolized by the Delta(24)-sterol reductase (DHCR24) to cholesterol (By similarity). Modulates ferroptosis (a form of regulated cell death driven by iron-dependent lipid peroxidation) through the metabolic breakdown of the anti-ferroptotic metabolites 7-DHC and 7-DHD which, when accumulated, divert the propagation of peroxyl radical-mediated damage from phospholipid components to its sterol core, protecting plasma and mitochondrial membranes from phospholipid autoxidation (PubMed:38297129, PubMed:38297130).
  Function: Together with cholestenol Delta-isomerase/EBP, forms part of the microsomal antiestrogen binding site (AEBS), a multiprotein complex located in the ER membrane (PubMed:15175332, PubMed:20615952). This complex is responsible for cholesterol-5,6-epoxide hydrolase (ChEH) activity, which consists in the hydration of cholesterol-5,6-epoxides (5,6-EC) into cholestane-3beta,5alpha,6beta-triol (CT) (PubMed:20615952). Within this complex, it cooperates in the binding of substrates to ChEH, while EBP carries the catalytic activity (PubMed:20615952).
  Evidence for the pathway: experimental (PMID:25637936, PMID:9634533)
Member: 3-beta-hydroxysteroid-Delta(8),Delta(7)-isomerase, gene EBP, UniProt Q15125, EC 5.3.3.5, 3.3.2.11
  lathosterol => 5alpha-cholest-8-en-3beta-ol [RHEA:15281] PMID:12760743, PMID:8798407, PMID:9894009
  zymosterol => 5alpha-cholesta-7,24-dien-3beta-ol [RHEA:33999] PMID:8798407, PMID:9894009
  5,6alpha-epoxy-5alpha-cholestan-3beta-ol + H2O => 5alpha-cholestane-3beta,5,6beta-triol [RHEA:11964] PMID:20615952
  5,6beta-epoxy-5beta-cholestan-3beta-ol + H2O => 5alpha-cholestane-3beta,5,6beta-triol [RHEA:15113] PMID:20615952
  Regulation: Cholestenol Delta-isomerase and cholesterol-5,6-epoxide hydrolase (ChEH) activities are inhibited by tamoxifen and the selective AEBS ligand (4-benzyl-phenoxy)-ethyl-N-pyrrolidine (PBPE) (PubMed:15175332, PubMed:20615952). ChEH activity is inhibited by oleic acid (PubMed:20615952).
  Location: Endoplasmic reticulum membrane; Multi-pass membrane protein. Nucleus envelope. Cytoplasmic vesicle
  Evidence for the pathway: experimental (PMID:12760743, PMID:8798407, PMID:9894009)
Member: Delta(14)-sterol reductase LBR, gene LBR, UniProt Q14739, EC 1.3.1.70
  5alpha-cholest-8,14-dien-3beta-ol + NADPH + H(+) = 5alpha-cholest-8-en-3beta-ol + NADP(+) [RHEA:46456] PMID:12618959, PMID:16784888
  4,4-dimethyl-5alpha-cholesta-8,24-dien-3beta-ol + NADP(+) = 4,4-dimethyl-5alpha-cholesta-8,14,24-trien-3beta-ol + NADPH + H(+) [RHEA:18561] PMID:12618959, PMID:9630650
  4,4-dimethyl-8,14-cholestadien-3beta-ol + NADPH + H(+) = 4,4-dimethyl-5alpha-cholest-8-en-3beta-ol + NADP(+) [RHEA:46812] PMID:12618959, PMID:16784888, PMID:9630650
  Location: Nucleus inner membrane; Multi-pass membrane protein. Endoplasmic reticulum membrane. Cytoplasm. Nucleus
Member: Methylsterol monooxygenase 1, gene MSMO1, UniProt Q15800, EC 1.14.18.9
  4,4-dimethyl-5alpha-cholest-7-en-3beta-ol + 6 Fe(II)-[cytochrome b5] + 3 O2 + 5 H(+) => 4alpha-carboxy-4beta-methyl-5alpha-cholest-7-ene-3beta-ol + 6 Fe(III)-[cytochrome b5] + 4 H2O [RHEA:55220]
  4,4-dimethyl-5alpha-cholesta-8,24-dien-3beta-ol + 6 Fe(II)-[cytochrome b5] + 3 O2 + 5 H(+) => 4beta-methylzymosterol-4alpha-carboxylate + 6 Fe(III)-[cytochrome b5] + 4 H2O [RHEA:55244] PMID:21285510, PMID:28673550, PMID:26114596
  4alpha-methylzymosterol + 6 Fe(II)-[cytochrome b5] + 3 O2 + 5 H(+) => 4alpha-carboxyzymosterol + 6 Fe(III)-[cytochrome b5] + 4 H2O [RHEA:47056] PMID:21285510, PMID:26114596, PMID:28673550
  4alpha-methyl-5alpha-cholest-7-en-3beta-ol + 6 Fe(II)-[cytochrome b5] + 3 O2 + 5 H(+) => 4alpha-carboxy-5alpha-cholest-7-en-3beta-ol + 6 Fe(III)-[cytochrome b5] + 4 H2O [RHEA:62768] PMID:21285510, PMID:28673550
  4,4-dimethyl-5alpha-cholest-8-en-3beta-ol + 6 Fe(II)-[cytochrome b5] + 3 O2 + 5 H(+) => 4alpha-carboxy-4beta-methyl-5alpha-cholest-8-en-3beta-ol + 6 Fe(III)-[cytochrome b5] + 4 H2O [RHEA:62776] PMID:21285510, PMID:28673550
  4alpha-methyl-5alpha-cholest-8-en-3beta-ol + 6 Fe(II)-[cytochrome b5] + 3 O2 + 5 H(+) => 4alpha-carboxy-5alpha-cholest-8-ene-3beta-ol + 6 Fe(III)-[cytochrome b5] + 4 H2O [RHEA:62780] PMID:21285510, PMID:28673550
  1alpha,25-dihydroxy-2beta-(3-hydroxypropoxy)-cholecalciferol + 2 Fe(II)-[cytochrome b5] + O2 + 2 H(+) => 1alpha,25-dihydroxy-2beta-(1,3-dihydroxypropoxy)-cholecalciferol + 2 Fe(III)-[cytochrome b5] + H2O [RHEA:62820] PMID:26038696
  Cofactors: Fe cation
  Location: Endoplasmic reticulum membrane; Multi-pass membrane protein
  Function: Catalyzes the three-step monooxygenation required for the demethylation of 4,4-dimethyl and 4alpha-methylsterols, which can be subsequently metabolized to cholesterol (PubMed:21285510, PubMed:23583456, PubMed:26114596, PubMed:28673550, PubMed:36958722). Also involved in drug metabolism, as it can metabolize eldecalcitol (ED-71 or 1alpha,25-dihydroxy-2beta-(3-hydroxypropoxy)-cholecalciferol), a second-generation vitamin D analog, into 1alpha,2beta,25-trihydroxy vitamin D3; this reaction occurs via enzymatic hydroxylation and spontaneous O-dehydroxypropylation (PubMed:26038696).
  Evidence for the pathway: curator inference (PMID:21285510, PMID:23583456, PMID:26114596, PMID:28673550)
Member: Diphosphomevalonate decarboxylase, gene MVD, UniProt P53602, EC 4.1.1.33
  (R)-5-diphosphomevalonate + ATP = isopentenyl diphosphate + ADP + CO2 + phosphate [RHEA:23732] PMID:18823933, PMID:8626466, PMID:9392419
  Location: Cytoplasm
  Function: Catalyzes the ATP dependent decarboxylation of (R)-5-diphosphomevalonate to form isopentenyl diphosphate (IPP). Functions in the mevalonate (MVA) pathway leading to isopentenyl diphosphate (IPP), a key precursor for the biosynthesis of isoprenoids and sterol synthesis.
  Evidence for the pathway: curator inference
Member: Lathosterol oxidase, gene SC5D, UniProt O75845, EC 1.14.19.20
  a Delta(7)-sterol + 2 Fe(II)-[cytochrome b5] + O2 + 2 H(+) => a Delta(5),Delta(7)-sterol + 2 Fe(III)-[cytochrome b5] + 2 H2O [RHEA:54320] PMID:10786622, PMID:38297129
  lathosterol + 2 Fe(II)-[cytochrome b5] + O2 + 2 H(+) => 7-dehydrocholesterol + 2 Fe(III)-[cytochrome b5] + 2 H2O [RHEA:46556] PMID:10786622, PMID:38297129
  5alpha-cholesta-7,24-dien-3beta-ol + 2 Fe(II)-[cytochrome b5] + O2 + 2 H(+) => 7-dehydrodesmosterol + 2 Fe(III)-[cytochrome b5] + 2 H2O [RHEA:47184] PMID:38297130
  Cofactors: Fe cation
  Location: Endoplasmic reticulum membrane; Multi-pass membrane protein
  Function: Catalyzes the penultimate step of the biosynthesis of cholesterol, the dehydrogenation of lathosterol into 7-dehydrocholesterol (7-DHC). Cholesterol is the major sterol component in mammalian membranes and a precursor for bile acid and steroid hormone synthesis (PubMed:10786622, PubMed:38297129). In addition to its essential role in cholesterol biosynthesis, it also indirectly regulates ferroptosis through the production of 7-DHC. By diverting the spread of damage caused by peroxyl radicals from the phospholipid components to its sterol nucleus, 7-DHC prevents this form of cell death (PubMed:38297129, PubMed:38297130).
  Evidence for the pathway: experimental (PMID:38297129)
Member: Delta(14)-sterol reductase TM7SF2, gene TM7SF2, UniProt O76062, EC 1.3.1.70
  4,4-dimethyl-5alpha-cholesta-8,24-dien-3beta-ol + NADP(+) = 4,4-dimethyl-5alpha-cholesta-8,14,24-trien-3beta-ol + NADPH + H(+) [RHEA:18561]
  5alpha-cholest-8,14-dien-3beta-ol + NADPH + H(+) = 5alpha-cholest-8-en-3beta-ol + NADP(+) [RHEA:46456] PMID:16784888
  4,4-dimethyl-8,14-cholestadien-3beta-ol + NADPH + H(+) = 4,4-dimethyl-5alpha-cholest-8-en-3beta-ol + NADP(+) [RHEA:46812]
  Location: Microsome membrane; Multi-pass membrane protein. Endoplasmic reticulum membrane; Multi-pass membrane protein
  Function: Catalyzes the reduction of the C14-unsaturated bond of lanosterol, as part of the metabolic pathway leading to cholesterol biosynthesis.
